4-Oxo-1-(3-pyridyl)-1-butanone (cpd20821) in ModelSEED biochemistry

formula C9H9NO2, charge 0, mass 163.0; SMILES O=CCCC(=O)c1cccnc1; InChIKey CFONOJVUTZAMCB-UHFFFAOYSA-N

Synonyms: 3-Succinoylsemialdehyde-pyridine; 3-succinoylsemialdehyde-pyridine; 3-succinylsemialdehyde-pyridine; 4-(3-pyridyl)-4-oxobutanal; 4-(3-pyridyl)-4-oxobutyraldehyde; 4-Oxo-4-(pyridin-3-yl)butanal; 4-oxo-4-(3-pyridinebutanal); 4-oxo-4-(3-pyridyl)butanal

KEGG C19567; MetaCyc CPD-14100; ChEBI 66879

Formed in:
- 4-Hydroxy-4-(methylnitrosoamino)-1-(3-pyridinyl)-1-butanone <=> 4-Oxo-1-(3-pyridyl)-1-butanone + N-nitrosomethanamine (rxn16270)
- H2O + O2 + 1-butanone, 4-(methylamino)-1-(3-pyridinyl)- => H2O2 + Methanamine + 4-Oxo-1-(3-pyridyl)-1-butanone (rxn23373, EC 1.4.3.-, 1.4.3.24)
Consumed in:
- 4-Oxo-1-(3-pyridyl)-1-butanone => 3-Succinoylpyridine (rxn16274)
- H2O + NADP + 4-Oxo-1-(3-pyridyl)-1-butanone => NADPH + 2 H+ + 3-Succinoylpyridine (rxn23374, EC 1.2.1.-, 1.2.1.83)